Module: Glycosaminoglycan biosynthesis, chondroitin sulfate backbone
KEGG module M00058
Class: Pathway modules > Glycan metabolism > Glycosaminoglycan metabolism

Reaction steps
1. (Gal)2 (GlcA)1 (Xyl)1 (Ser)1 => (Gal)2 (GalNAc)1 (GlcA)1 (Xyl)1 (Ser)1. UDP-N-acetyl-D-galactosamine + G00157 <=> UDP + G00158 (R05929, EC 2.4.1.174); catalysed by chondroitin sulfate N-acetylgalactosaminyltransferase 1/2 (CSGALNACT1_2, K00746). Genes: human CSGALNACT2, CSGALNACT1.
2. (Gal)2 (GalNAc)1 (GlcA)1 (Xyl)1 (Ser)1 => (Gal)2 (GalNAc)1 (GlcA)2 (Xyl)1 (Ser)1. UDP-D-glucuronate + G00158 <=> UDP + G00159 (R05931, EC 2.4.1.226); catalysed by chondroitin polymerizing factor (CHPF, K00747), chondroitin polymerizing factor 2 (CHPF2, K03419), chondroitin sulfate synthase (CHSY, K13499). Genes: human CHPF, CHPF2, CHSY1, CHSY3.
3. (Gal)2 (GalNAc)1 (GlcA)2 (Xyl)1 (Ser)1 => (Gal)2 (GalNAc)2 (GlcA)2 (Xyl)1 (Ser)1. UDP-N-acetyl-D-galactosamine + G00159 <=> UDP + G00160 (R05932, EC 2.4.1.175); catalysed by chondroitin polymerizing factor (CHPF, K00747), chondroitin sulfate synthase (CHSY, K13499). Genes: human CHPF, CHSY1, CHSY3.

Required orthologs, block by block
1. chondroitin sulfate N-acetylgalactosaminyltransferase 1/2 (CSGALNACT1_2, K00746)
2. chondroitin sulfate synthase (CHSY, K13499) or chondroitin polymerizing factor (CHPF, K00747) or chondroitin polymerizing factor 2 (CHPF2, K03419)

Logical definition
K00746 (K13499,K00747,K03419)

Organisms with the complete set
  716 genomes: Animals 691, Other 25
  Including Homo sapiens (human), Mus musculus (house mouse), Drosophila melanogaster (fruit fly)

Pathways
  Glycosaminoglycan biosynthesis - chondroitin sulfate / dermatan sulfate (map00532)
  Metabolic pathways (map01100)
